Disease: Brachydactyly-mental retardation syndrome
KEGG disease H00561
Also called: Chromosome 2q37 deletion syndrome
Category: Chromosomal abnormality

Brachydactyly mental retardation syndrome (BDMR), also known as Albright hereditary osteodystrophy-like syndrome, is a complex disorder characterized by brachydactyly and mental retardation including autism spectrum disorder. It has been confirmed that this disease is associated with some deletions of 2q37. Individuals with BDMR and Smith-Magenis syndrome (SMS) have very similar features. Mutation of the BDMR-causative gene HDAC4 results in reduced expression of RAI1, whose haploinsufficiency leads to SMS.

## Genes
- HDAC4 (histone deacetylase 4)

## Classification
- Human diseases in ICD-11 classification > 20 Developmental anomalies > Chromosomal anomalies, excluding gene mutations > LD44  Deletions of the autosomes

## Comment
- See also H1791 Smith-Magenis syndrome.
- For Albright hereditary osteodystrophy, see H00501.

## Cross-references
- ICD-11: LD44.20
- MeSH: C538317
- OMIM: 600430

## References
- Williams SR et al. Haploinsufficiency of HDAC4 causes brachydactyly mental retardation syndrome, with brachydactyly type E, developmental delays, and behavioral problems. Am J Hum Genet 87:219-28 (2010) PMID:20691407 [description, gene]
- Wilson LC et al. Brachydactyly and mental retardation: an Albright hereditary osteodystrophy-like syndrome localized to 2q37. Am J Hum Genet 56:400-7 (1995) PMID:7847374
